Caption: Metabolic pathway analysis in B. amyloliquefaciens NCC 156 and L. paracasei subsp. paracasei NCC 2511. Metabolism of citrate and branched-chain amino acids (A, B) and of short- to medium-chain flavour aldehydes (C, D). The data reflect changes in metabolite abundances during 24 h of fermentation in comparison to those in non-fermented chickpea milk incubated under the same conditions (control). In separate experiments, citrate (yellow, 10 mM), a mixture of the branched-chain amino acids valine, leucine, and isoleucine (green, 5 mM each), and flavour aldehydes (blue, 5 mM, each tested individually in separate experiments) were spiked into chickpea milk. The evaporation of aldehydes (assessed from non-inoculated controls) is indicated as relative loss by the grey colour. The formation of alcohols and acids from a particular aldehyde is visualized by the size of the corresponding circle associated with the products (p < 0.05). n = 3
Paper: Genome-based selection and application of food-grade microbes for chickpea milk fermentation towards increased l-lysine content, elimination of indigestible sugars, and improved flavour. Muzi Tangyu, et al. Microb Cell Fact. 2021;20:109. PMC8161961, F9
Pathway figure: Genome-based selection and application of food-grade microbes for chickpea milk fermentation towards increased l-lysine content, elimination of indigestible sugars, and improved flavour
